MNXR169324: reaction in the MetaNetX namespace

Reaction: 2 reduced [adrenodoxin] (MNXM1091352) + 25-hydroxyvitamin D2 (MNXM734758) + O2 (MNXM735438) = 2 oxidized [adrenodoxin] (MNXM1091353) + 1alpha,25-dihydroxyvitamin D2 (MNXM737660) + H2O (WATER)
Not balanced or not checked.

The same reaction in each source database:
- Rhea 49048: 25-hydroxyvitamin D2 + 2 reduced [adrenodoxin] + O2 + 2 H(+) = 1alpha,25-dihydroxyvitamin D2 + 2 oxidized [adrenodoxin] + H2O
